Organism: Homo sapiens

Complexes listed under this subunit:
1. HAMP, [this subunit] [PDB; PDB:6wbv]

Subunit: SLC40A1